2-methoxy-6-polyprenylphenol 4-hydroxylase
Rhea reaction RHEA:81287

Enzyme classification: EC 1.14.15.46, 2-methoxy-6-polyprenylphenol 4-hydroxylase
Equation: 2-methoxy-6-(all-trans-octaprenyl)phenol + 2 reduced [2Fe-2S]-[ferredoxin] + O2 + 2 H(+) = 2-methoxy-6-(all-trans-octaprenyl)benzene-1,4-diol + 2 oxidized [2Fe-2S]-[ferredoxin] + H2O
Left side:
- 2-methoxy-6-(all-trans-octaprenyl)phenol: CHEBI:1235; formula C47H72O2, charge 0; SMILES COc1cccc(C/C=C(\C)CC/C=C(\C)CC/C=C(\C)CC/C=C(\C)CC/C=C(\C)CC/C=C(\C)CC/C=C(\C)CCC=C(C)C)c1O
- O2 [dioxygen]: CHEBI:15379; formula O2, charge 0; SMILES O=O
- 2 x reduced [2Fe-2S]-[ferredoxin]: GENERIC:10001; reactive part [2Fe-2S](1+) (CHEBI:33738)
- 2 x H(+) [hydron]: CHEBI:15378; formula H, charge 1; SMILES [H+]
Right side:
- 2-methoxy-6-(all-trans-octaprenyl)benzene-1,4-diol [6-methoxy-2-octaprenylhydroquinone]: CHEBI:60655; formula C47H72O3, charge 0; SMILES COc1cc(O)cc(C/C=C(\C)CC/C=C(\C)CC/C=C(\C)CC/C=C(\C)CC/C=C(\C)CC/C=C(\C)CC/C=C(\C)CCC=C(C)C)c1O
- H2O [water]: CHEBI:15377; formula H2O, charge 0; SMILES O
- 2 x oxidized [2Fe-2S]-[ferredoxin]: GENERIC:10000; reactive part [2Fe-2S](2+) (CHEBI:33737)
Reaction SMILES (left to right): COC1=CC=CC(C/C=C(\C)CC/C=C(\C)CC/C=C(\C)CC/C=C(\C)CC/C=C(\C)CC/C=C(\C)CC/C=C(\C)CCC=C(C)C)=C1O.S1[Fe]S[Fe+]1.S1[Fe]S[Fe+]1.O=O.[H+].[H+]>>COC1=CC(O)=CC(C/C=C(\C)CC/C=C(\C)CC/C=C(\C)CC/C=C(\C)CC/C=C(\C)CC/C=C(\C)CC/C=C(\C)CCC=C(C)C)=C1O.S1[Fe+]S[Fe+]1.S1[Fe+]S[Fe+]1.[H]O[H]
Status: approved, chemically balanced.
Gene Ontology function: GO:0120538 2-methoxy-6-polyprenolphenol 4-hydroxylase activity
Cross-references: MetaCyc 2-OCTAPRENYL-6-METHOXYPHENOL-HYDROX-RXN
Specific form of: a 2-methoxy-6-(all-trans-polyprenyl)phenol + 2 reduced [2Fe-2S]-[ferredoxin] + O2 + 2 H(+) = a 2-methoxy-6-(all-trans-polyprenyl)benzene-1,4-diol + 2 oxidized [2Fe-2S]-[ferredoxin] + H2O (RHEA:81183)

Literature: PMID:38425362
